LINC02691 (Homo sapiens): relations recorded in Comparative Toxicogenomics Database

LINC02691 is affected by aflatoxin B1 [PMID 30157460]; benzo[a]pyrene [PMID 30157460].